Pathway: N-acetylmuramate degradation
Organism: Photobacterium profundum (strain SS9)

Class: Amino-sugar metabolism

Member: N-acetylmuramic acid 6-phosphate etherase, gene murQ (PBPRB0267), UniProt Q6LL16, EC 4.2.1.126
  N-acetyl-D-muramate 6-phosphate + H2O = N-acetyl-D-glucosamine 6-phosphate + (R)-lactate [RHEA:26410]
  Function: Specifically catalyzes the cleavage of the D-lactyl ether substituent of MurNAc 6-phosphate, producing GlcNAc 6-phosphate and D-lactate. Together with AnmK, is also required for the utilization of anhydro-N-acetylmuramic acid (anhMurNAc) either imported from the medium or derived from its own cell wall murein, and thus plays a role in cell wall recycling.
  Evidence for the pathway: by sequence model
